iECO26_1355: Pentose Phosphate Pathway
Organism: Escherichia coli O26:H11 str. 11368
12 reactions and 12 genes.

reaction | equation | compartment | EC | gene rule | PMID
Glucose 6-phosphate dehydrogenase | D-Glucose 6-phosphate + Nicotinamide adenine dinucleotide phosphate <-> 6-phospho-D-glucono-1,5-lactone + H+ + Nicotinamide adenine dinucleotide phosphate - reduced | cytosol | 1.1.1.363, 1.1.1.49 | zwf [ECO26_2690] | -
6-phosphogluconolactonase | 6-phospho-D-glucono-1,5-lactone + H2O -> 6-Phospho-D-gluconate + H+ | cytosol | 3.1.1.31 | ybhE [ECO26_0821] | -
6-phosphogluconate dehydratase | 6-Phospho-D-gluconate -> 2-Dehydro-3-deoxy-D-gluconate 6-phosphate + H2O | cytosol | 4.2.1.12 | edd [ECO26_2689] | -
2-dehydro-3-deoxy-phosphogluconate aldolase | 2-Dehydro-3-deoxy-D-gluconate 6-phosphate -> Glyceraldehyde 3-phosphate + Pyruvate | cytosol | 4.1.2.14, 4.1.2.55 | eda [ECO26_2688] | -
Transaldolase | Glyceraldehyde 3-phosphate + Sedoheptulose 7-phosphate <-> D-Erythrose 4-phosphate + D-Fructose 6-phosphate | cytosol | 2.2.1.2 | talA [ECO26_3507] or talB [ECO26_0008] | -
Sedoheptulose 1,7-bisphosphate D-glyceraldehyde-3-phosphate-lyase | Sedoheptulose 1,7-bisphosphate <-> Dihydroxyacetone phosphate + D-Erythrose 4-phosphate | cytosol | 4.1.2.13 | fbaA [ECO26_4012] | -
Transketolase | D-Erythrose 4-phosphate + D-Xylulose 5-phosphate <-> D-Fructose 6-phosphate + Glyceraldehyde 3-phosphate | cytosol | 2.2.1.1 | tktB [ECO26_3508] | -
Transketolase | Alpha-D-Ribose 5-phosphate + D-Xylulose 5-phosphate <-> Glyceraldehyde 3-phosphate + Sedoheptulose 7-phosphate | cytosol | 2.2.1.1 | tktB [ECO26_3508] | -
Phosphofructokinase (s7p) | ATP + Sedoheptulose 7-phosphate -> ADP + H+ + Sedoheptulose 1,7-bisphosphate | cytosol | 2.7.1.11 | pfkA [ECO26_4669] | -
Phosphogluconate dehydrogenase | 6-Phospho-D-gluconate + Nicotinamide adenine dinucleotide phosphate -> CO2 + Nicotinamide adenine dinucleotide phosphate - reduced + D-Ribulose 5-phosphate | cytosol | 1.1.1.44, 1.1.1.351 | gnd [ECO26_2940] | -
Ribulose 5-phosphate 3-epimerase | D-Ribulose 5-phosphate <-> D-Xylulose 5-phosphate | cytosol | 5.1.3.1 | rpe [ECO26_4474] | -
Ribose-5-phosphate isomerase | Alpha-D-Ribose 5-phosphate <-> D-Ribulose 5-phosphate | cytosol | 5.3.1.6 | rpiA [ECO26_4002] | -